HCK (hemopoietic cell kinase)
Signalling relations curated in SPIKE. Organism: Homo sapiens.

- Member of: Src kinases (family)
- Upstream: MYC inhibits (-) HCK by transcription regulation. MYC putative target genes [Zeller 2006, PMID 17093053]
- Upstream: HCK activates (+) HCK by phosphorylation [Ernst 1996, PMID 8939963]
- Downstream: HCK activates (+) HCK by phosphorylation [Ernst 1996, PMID 8939963]
- Downstream: HCK activates (+) ABL2 by phosphorylation [Tanis 2003, PMID 12748290] [Colicelli 2010, PMID 20841568]
- Downstream: HCK activates (+) ABL1 by phosphorylation [Chen 2008, PMID 18775435] [Colicelli 2010, PMID 20841568]
- Interacts with: ABL1 [PMID 10849448]; ERBB3 [PMID 16273093]; SH3KBP1 (Y2H) [PMID 17145710]; EVL (Y2H) [PMID 17145710]; FCGR1A (IP) [PMID 16189514]; SH3BP1 (Y2H) [PMID 17145710]; ADAM15 (IP) [PMID 11741929, 16189514]; SF3B3 (Y2H) [PMID 17145710]; CD2AP (Y2H) [PMID 17145710]; AGK (IP) [PMID 16169070]; MAP4K5 (Y2H) [PMID 20936779]; WAS (Y2H) [PMID 17145710]; WIPF1 (IP) [PMID 16189514]; KHDRBS1 (Y2H) [PMID 17145710]; PAK2 [PMID 16374509]; FCGR2A (IP) [PMID 16189514]; DNM2 (Y2H) [PMID 17145710]; CHST15 [PMID 10749872]; PIK3R2 (Y2H) [PMID 17145710]; PIK3R1 (Y2H) [PMID 17145710]; PLAUR (IP) [PMID 16189514]; TSG101 (Y2H) [PMID 17145710]; ASAP1 (Y2H) [PMID 17145710]; BCAR1 [PMID 9020138]; ELMO1 (Y2H) [PMID 17145710]
- Interacts with: SOS1 (Y2H) [PMID 17145710]; LCP2 (Y2H) [PMID 17145710]; SPRR2A [PMID 18155796]; WDCP (Y2H) [PMID 17145710]; DOK1 [PMID 11071635]; UNC119 (IP) [PMID 16189514]; INPP5D (Y2H) [PMID 17145710]; RASA1 (IP) [PMID 16189514]; IL6ST [PMID 9406996]; SKAP2 (IP) [PMID 16189514]; KIT [PMID 11071635]; HNRNPK (Y2H) [PMID 17145710]; CSF2RB [PMID 9195918]; CBL [PMID 8995358]